SNRPN: innate immunity interactions
Curated in InnateDB. Organism: Homo sapiens.

- RNF2 (RING1B) physically associates with SNRPN (physical association). anti bait coimmunoprecipitation, epithelial cell, prostate gland, PMID 24457600